# Glucagon-like peptide 1 receptor (gene GLP1R, UniProt P43220, HMDBP14647); also called GLP-1 receptor, GLP-1-R, GLP-1R

Organism: Homo sapiens
Specific function: G-protein coupled receptor for glucagon-like peptide 1 (GLP-1) (PubMed:8405712, PubMed:8216285, PubMed:7517895, PubMed:19861722, PubMed:26308095, PubMed:27196125, PubMed:28514449). Ligand binding triggers activation of a signaling cascade that leads to the activation of adenylyl cyclase and increased intracellular cAMP levels (PubMed:8405712, PubMed:8216285, PubMed:7517895, PubMed:19861722, PubMed:26308095, PubMed:27196125, PubMed:28514449). Plays a role in regulating insulin secretion in response to GLP-1 (By similarity).
Domains: 7tm_2 (PF00002), HRM (PF02793)

## Pathways
cAMP signaling pathway (map04024); Insulin secretion (map04911); Neuroactive ligand-receptor interaction (map04080)

## Gene Ontology
Biological process: positive regulation of blood pressure; cell surface receptor signaling pathway; regulation of insulin secretion; G-protein coupled receptor signaling pathway; negative regulation of inflammatory response to antigenic stimulus; elevation of cytosolic calcium ion concentration; adenylate cyclase-modulating G protein-coupled receptor signaling pathway; activation of adenylate cyclase activity; cAMP-mediated signaling; adenylate cyclase-activating G-protein coupled receptor signaling pathway
Cellular component: integral to plasma membrane; plasma membrane; integral to membrane
Molecular function: glucagon-like peptide 1 receptor activity; glucagon receptor activity; G-protein coupled peptide receptor activity; peptide hormone binding; transmembrane signaling receptor activity

## References
PMID 14574404, PMID 15489334, PMID 8405712, PMID 8404634, PMID 8216285, PMID 7517895, PMID 7843404, PMID 9213353, PMID 20869417, PMID 21901419, PMID 22412906, PMID 18287102, PMID 19861722, PMID 27196125, PMID 28514449